Relations of Homo sapiens AKAP5 in PhosphoSitePlus, through Pathway Commons

AKAP5 has its phosphorylation controlled by CAMK2A [PMID 21712546, 29196604].
AKAP5 has its state changed by CAMK2A [PMID 18311135, 21712546, 29196604].